Tetrachlorodibenzodioxin (part 20 of 41)
Mus musculus, Comparative Toxicogenomics Database, MeSH D013749

- benzyloxycarbonylleucyl-leucyl-leucine aldehyde promotes the reaction [Tetrachlorodibenzodioxin results in increased expression of CYP1A1 mRNA] (PMID 10722677, 10777561, 18835339)
- Biological Products inhibits the reaction [Tetrachlorodibenzodioxin results in increased expression of and results in increased activity of CYP1A1 protein] (PMID 22570534)
- Biological Products inhibits the reaction [Tetrachlorodibenzodioxin results in increased expression of CYP1A1 mRNA] (PMID 22570534)
- bisphenol A inhibits the reaction [Tetrachlorodibenzodioxin results in increased activity of CYP1A1 protein] (PMID 11061999)
- [blebbistatin results in decreased activity of MYH9 protein] promotes the reaction [Tetrachlorodibenzodioxin results in increased expression of CYP1A1 mRNA] (PMID 21216307)
- Buthionine Sulfoximine promotes the reaction [Cadmium Chloride promotes the reaction [Tetrachlorodibenzodioxin results in increased expression of CYP1A1 mRNA]] (PMID 16274885)
- Buthionine Sulfoximine promotes the reaction [chromium trioxide promotes the reaction [Tetrachlorodibenzodioxin results in increased expression of CYP1A1 mRNA]] (PMID 16274885)
- Buthionine Sulfoximine promotes the reaction [Copper inhibits the reaction [Tetrachlorodibenzodioxin results in increased expression of CYP1A1 protein]] (PMID 18078826)
- Buthionine Sulfoximine promotes the reaction [Lead inhibits the reaction [Tetrachlorodibenzodioxin results in increased expression of CYP1A1 protein]] (PMID 18078826)
- Buthionine Sulfoximine promotes the reaction [Mercury inhibits the reaction [Tetrachlorodibenzodioxin results in increased expression of CYP1A1 protein]] (PMID 18078826)
- Buthionine Sulfoximine promotes the reaction [sodium arsenite promotes the reaction [Tetrachlorodibenzodioxin results in increased expression of CYP1A1 mRNA]] (PMID 16274885)
- Buthionine Sulfoximine promotes the reaction [Tetrachlorodibenzodioxin results in increased expression of CYP1A1 mRNA] (PMID 16274885)
- Butyric Acid promotes the reaction [Tetrachlorodibenzodioxin results in increased expression of CYP1A1 mRNA] (PMID 31621310)
- Cadmium Chloride inhibits the reaction [Tetrachlorodibenzodioxin results in increased activity of CYP1A1 mRNA] (PMID 17606337)
- Cadmium Chloride inhibits the reaction [Tetrachlorodibenzodioxin results in increased expression of CYP1A1 mRNA] (PMID 16517059)
- Cadmium Chloride promotes the reaction [Tetrachlorodibenzodioxin results in increased expression of CYP1A1 mRNA] (PMID 16274885)
- Cadmium inhibits the reaction [Tetrachlorodibenzodioxin results in increased activity of CYP1A1 protein] (PMID 15337587)
- Cadmium inhibits the reaction [Tetrachlorodibenzodioxin results in increased expression of CYP1A1 mRNA] (PMID 16517059)
- Cadmium promotes the reaction [Tetrachlorodibenzodioxin results in increased expression of CYP1A1 mRNA] (PMID 15337587)
- Cadmium promotes the reaction [Tetrachlorodibenzodioxin results in increased expression of CYP1A1 protein] (PMID 15337587)
- Chromium inhibits the reaction [Tetrachlorodibenzodioxin results in increased activity of CYP1A1 protein] (PMID 15337587)
- Chromium inhibits the reaction [Tetrachlorodibenzodioxin results in increased expression of CYP1A1 mRNA] (PMID 10972992)
- Chromium promotes the reaction [Tetrachlorodibenzodioxin results in increased expression of CYP1A1 mRNA] (PMID 15337587)
- Chromium promotes the reaction [Tetrachlorodibenzodioxin results in increased expression of CYP1A1 protein] (PMID 15337587)
- chromium trioxide inhibits the reaction [Tetrachlorodibenzodioxin results in increased activity of CYP1A1 mRNA] (PMID 17606337)
- chromium trioxide promotes the reaction [Tetrachlorodibenzodioxin results in increased expression of CYP1A1 mRNA] (PMID 16274885)
- cobaltous chloride inhibits the reaction [Tetrachlorodibenzodioxin results in increased expression of CYP1A1 mRNA] (PMID 10799651, 10823667)
- Copper inhibits the reaction [Tetrachlorodibenzodioxin results in increased activity of CYP1A1 protein] (PMID 15297030)
- Copper inhibits the reaction [Tetrachlorodibenzodioxin results in increased expression of CYP1A1 mRNA] (PMID 15297030, 16093525)
- Copper inhibits the reaction [Tetrachlorodibenzodioxin results in increased expression of CYP1A1 protein] (PMID 18078826)
- Curcumin inhibits the reaction [Tetrachlorodibenzodioxin results in increased expression of CYP1A1 mRNA] (PMID 17880909)
- Cycloheximide inhibits the reaction [Tetrachlorodibenzodioxin results in increased expression of CYP1A1 mRNA] (PMID 1321828)
- Cycloheximide promotes the reaction [Tetrachlorodibenzodioxin results in increased expression of CYP1A1 mRNA] (PMID 10777561, 12111005, 15371557)
- CYP1A1 protein affects the reaction [Tetrachlorodibenzodioxin inhibits the reaction [Glucose results in increased secretion of INS1 protein]] (PMID 31776611)
- CYP1A1 protein affects the susceptibility to Tetrachlorodibenzodioxin (PMID 7607137)
- CYP1A1 protein promotes the reaction [Tetrachlorodibenzodioxin results in increased activity of [FOS protein co-treated with JUN protein]] (PMID 10692565)
- CYP1A1 protein promotes the reaction [Tetrachlorodibenzodioxin results in increased activity of [NFKB1 protein binds to NFKB1 protein]] (PMID 10692565)
- CYP1A1 protein promotes the reaction [Tetrachlorodibenzodioxin results in increased activity of [NFKB1 protein binds to RELA protein]] (PMID 10692565)
- CYP1A1 protein results in increased metabolism of Tetrachlorodibenzodioxin (PMID 19695277)
- CYP1A1 protein results in increased susceptibility to Tetrachlorodibenzodioxin (PMID 10692565)
- [CYP1A2 protein affects the abundance of Tetrachlorodibenzodioxin] inhibits the reaction [CYP1A1 protein results in increased metabolism of Tetrachlorodibenzodioxin] (PMID 19695277)
- Dactinomycin inhibits the reaction [Tetrachlorodibenzodioxin results in increased expression of CYP1A1 mRNA] (PMID 17606337, 21732638, 26318284)
- DCTN4 promotes the reaction [Tetrachlorodibenzodioxin results in increased activity of CYP1A1 protein] (PMID 23997114)
- Decitabine promotes the reaction [Tetrachlorodibenzodioxin results in increased expression of CYP1A1 mRNA] (PMID 20116417)
- Deferoxamine inhibits the reaction [Tetrachlorodibenzodioxin results in increased expression of CYP1A1 mRNA] (PMID 10799651, 10823667)
- Demecolcine inhibits the reaction [Tetrachlorodibenzodioxin results in increased expression of CYP1A1 mRNA] (PMID 11602686)
- Dexamethasone promotes the reaction [Tetrachlorodibenzodioxin results in increased activity of CYP1A1 protein] (PMID 17690134)
- dimethylmonothioarsinic acid inhibits the reaction [Tetrachlorodibenzodioxin results in increased expression of CYP1A1 mRNA] (PMID 38403205)
- dimethylmonothioarsinic acid promotes the reaction [Tetrachlorodibenzodioxin results in increased expression of and results in increased activity of CYP1A1 protein] (PMID 38403205)
- ellipticine inhibits the reaction [Tetrachlorodibenzodioxin results in increased activity of CYP1A1 protein] (PMID 18308446)
- Estradiol inhibits the reaction [Tetrachlorodibenzodioxin results in increased activity of CYP1A1 protein] (PMID 10072167)
- Estradiol inhibits the reaction [Tetrachlorodibenzodioxin results in increased expression of CYP1A1 mRNA] (PMID 10072167)
- Estradiol promotes the reaction [Tetrachlorodibenzodioxin results in increased activity of CYP1A1 protein] (PMID 12093619)
- Estradiol promotes the reaction [Tetrachlorodibenzodioxin results in increased expression of CYP1A1 mRNA] (PMID 12093619, 18691609)
- Estradiol promotes the reaction [Tetrachlorodibenzodioxin results in increased expression of CYP1A1 protein] (PMID 12093619)
- Estramustine inhibits the reaction [Tetrachlorodibenzodioxin results in increased expression of CYP1A1 mRNA] (PMID 11602686)
- Estriol inhibits the reaction [Tetrachlorodibenzodioxin results in increased activity of CYP1A1 protein] (PMID 12093619)
- Estriol inhibits the reaction [Tetrachlorodibenzodioxin results in increased expression of CYP1A1 mRNA] (PMID 12093619)
- Estriol inhibits the reaction [Tetrachlorodibenzodioxin results in increased expression of CYP1A1 protein] (PMID 12093619)
- Estrone promotes the reaction [Tetrachlorodibenzodioxin results in increased activity of CYP1A1 protein] (PMID 12093619)
- Fatty Acids, Omega-3 inhibits the reaction [Tetrachlorodibenzodioxin results in increased expression of CYP1A1 mRNA] (PMID 27492226)
- Fatty Acids, Omega-3 inhibits the reaction [Tetrachlorodibenzodioxin results in increased expression of CYP1A1 protein] (PMID 27492226)
- ferrous sulfate inhibits the reaction [Deferoxamine inhibits the reaction [Tetrachlorodibenzodioxin results in increased expression of CYP1A1 mRNA]] (PMID 10799651)
- ferrous sulfate inhibits the reaction [picolinic acid inhibits the reaction [Tetrachlorodibenzodioxin results in increased expression of CYP1A1 mRNA]] (PMID 10799651)
- FH535 inhibits the reaction [Tetrachlorodibenzodioxin results in increased expression of CYP1A1 mRNA] (PMID 25174530)
- Fulvestrant inhibits the reaction [Estradiol promotes the reaction [Tetrachlorodibenzodioxin results in increased activity of CYP1A1 protein]] (PMID 12093619)
- geldanamycin inhibits the reaction [Tetrachlorodibenzodioxin results in increased expression of CYP1A1 protein] (PMID 12237327)
- Harmine inhibits the reaction [Tetrachlorodibenzodioxin results in increased expression of CYP1A1 mRNA] (PMID 22001777)
- Harmine inhibits the reaction [Tetrachlorodibenzodioxin results in increased expression of CYP1A1 protein] (PMID 22001777)
- harmol inhibits the reaction [Tetrachlorodibenzodioxin results in increased expression of CYP1A1 mRNA] (PMID 22001777)
- harmol inhibits the reaction [Tetrachlorodibenzodioxin results in increased expression of CYP1A1 protein] (PMID 22001777)
- hexabrominated diphenyl ether 153 inhibits the reaction [Tetrachlorodibenzodioxin results in increased activity of CYP1A1 protein] (PMID 16601081)
- hexabromodiphenyl ether 154 inhibits the reaction [Tetrachlorodibenzodioxin results in increased activity of CYP1A1 protein] (PMID 16601081)
- IFNA1 protein inhibits the reaction [Tetrachlorodibenzodioxin results in increased expression of CYP1A1 mRNA] (PMID 18948302)
- IFNB1 protein inhibits the reaction [Tetrachlorodibenzodioxin results in increased expression of CYP1A1 mRNA] (PMID 18948302)
- IFNG protein inhibits the reaction [Tetrachlorodibenzodioxin results in increased expression of CYP1A1 mRNA] (PMID 18948302)
- indolo(3,2-b)carbazole inhibits the reaction [Tetrachlorodibenzodioxin results in increased activity of CYP1A1 protein] (PMID 7673247)
- Iron-Dextran Complex inhibits the reaction [Tetrachlorodibenzodioxin results in increased activity of CYP1A1 protein] (PMID 9443932)
- lactacystin promotes the reaction [Tetrachlorodibenzodioxin results in increased expression of CYP1A1 mRNA] (PMID 10722677, 10777561)
- Lead inhibits the reaction [Tetrachlorodibenzodioxin results in increased activity of CYP1A1 protein] (PMID 15297030)
- Lead inhibits the reaction [Tetrachlorodibenzodioxin results in increased expression of CYP1A1 mRNA] (PMID 15297030)
- Lead inhibits the reaction [Tetrachlorodibenzodioxin results in increased expression of CYP1A1 protein] (PMID 18078826)
- Lead promotes the reaction [Tetrachlorodibenzodioxin results in increased expression of CYP1A1 mRNA] (PMID 16093525)
- [Lipopolysaccharides co-treated with Tetrachlorodibenzodioxin] results in increased expression of CYP1A1 mRNA (PMID 29689377)
- Lipopolysaccharides promotes the reaction [Tetrachlorodibenzodioxin results in increased expression of CYP1A1 mRNA] (PMID 24302727)
- LRIG1 affects the reaction [Tetrachlorodibenzodioxin results in increased activity of CYP1A1 protein] (PMID 28973660)
- LRIG1 affects the reaction [Tetrachlorodibenzodioxin results in increased expression of CYP1A1 mRNA] (PMID 28973660)
- MAPK1 protein promotes the reaction [Tetrachlorodibenzodioxin results in increased expression of CYP1A1 protein] (PMID 12213569)
- MAPK3 protein promotes the reaction [Tetrachlorodibenzodioxin results in increased expression of CYP1A1 protein] (PMID 12213569)
- Melanins inhibits the reaction [Tetrachlorodibenzodioxin results in increased activity of CYP1A1 protein] (PMID 17077530)
- Melanins inhibits the reaction [Tetrachlorodibenzodioxin results in increased expression of CYP1A1 protein] (PMID 17077530)
- Mercury affects the reaction [Tetrachlorodibenzodioxin results in increased expression of CYP1A1 mRNA] (PMID 23231920)
- [Mercury co-treated with methylmercuric chloride] inhibits the reaction [Tetrachlorodibenzodioxin results in increased expression of CYP1A1 mRNA] (PMID 36245390)
- Mercury inhibits the reaction [Tetrachlorodibenzodioxin results in increased activity of CYP1A1 protein] (PMID 15297030, 22579925, 23231920)
- Mercury inhibits the reaction [Tetrachlorodibenzodioxin results in increased expression of and results in increased activity of CYP1A1 protein] (PMID 36245390)
- Mercury inhibits the reaction [Tetrachlorodibenzodioxin results in increased expression of CYP1A1 mRNA] (PMID 23231920)
- Mercury inhibits the reaction [Tetrachlorodibenzodioxin results in increased expression of CYP1A1 protein] (PMID 18078826)
- Mercury promotes the reaction [Tetrachlorodibenzodioxin results in increased activity of CYP1A1 protein] (PMID 23231920)
- Mercury promotes the reaction [Tetrachlorodibenzodioxin results in increased expression of CYP1A1 mRNA] (PMID 15297030, 16093525, 22579925)
- Mercury promotes the reaction [Tetrachlorodibenzodioxin results in increased expression of CYP1A1 protein] (PMID 15297030)
- mesoporphyrin IX inhibits the reaction [methylmercuric chloride inhibits the reaction [Tetrachlorodibenzodioxin results in increased activity of CYP1A1 protein]] (PMID 36245390)
- mesoporphyrin IX promotes the reaction [Tetrachlorodibenzodioxin results in increased activity of CYP1A1 protein] (PMID 36245390)
- Methoxsalen inhibits the reaction [Tetrachlorodibenzodioxin results in increased expression of and results in increased activity of CYP1A1 protein] (PMID 7702611)
- Methoxsalen inhibits the reaction [Tetrachlorodibenzodioxin results in increased expression of CYP1A1 mRNA] (PMID 7702611)
- Methoxychlor inhibits the reaction [Tetrachlorodibenzodioxin results in increased activity of CYP1A1 protein] (PMID 17654248)
- Methoxychlor inhibits the reaction [Tetrachlorodibenzodioxin results in increased expression of CYP1A1 mRNA] (PMID 17654248)
- methylmercuric chloride inhibits the reaction [Tetrachlorodibenzodioxin results in increased activity of CYP1A1 protein] (PMID 36245390)
- methylmercuric chloride inhibits the reaction [Tetrachlorodibenzodioxin results in increased expression of CYP1A1 mRNA] (PMID 36245390)
- Mifepristone inhibits the reaction [Dexamethasone promotes the reaction [Tetrachlorodibenzodioxin results in increased activity of CYP1A1 protein]] (PMID 17690134)
- monomethylmonothioarsonic acid inhibits the reaction [Tetrachlorodibenzodioxin results in increased expression of CYP1A1 mRNA] (PMID 36893905)
- monomethylmonothioarsonic acid promotes the reaction [Tetrachlorodibenzodioxin results in increased expression of CYP1A1 protein] (PMID 36893905)
- N-(2-(3H-indol-3-yl)ethyl)-9-isopropyl-2-(5-methyl-3-pyridyl)purin-6-amine inhibits the reaction [Tetrachlorodibenzodioxin results in increased expression of CYP1A1 mRNA] (PMID 27226639, 28973351)
- NFE2L2 gene mutant form affects the reaction [Tetrachlorodibenzodioxin results in increased expression of CYP1A1 mRNA] (PMID 21846477)
- nonylphenol inhibits the reaction [Tetrachlorodibenzodioxin results in increased activity of CYP1A1 protein] (PMID 11248424)
- nonylphenol inhibits the reaction [Tetrachlorodibenzodioxin results in increased expression of CYP1A1 mRNA] (PMID 11248424)
- omeprazole sulfide inhibits the reaction [Tetrachlorodibenzodioxin results in increased expression of CYP1A1 mRNA] (PMID 16109480)
- omeprazole sulfide inhibits the reaction [Tetrachlorodibenzodioxin results in increased expression of CYP1A1 protein] (PMID 16109480)
- o,p'-DDT inhibits the reaction [Tetrachlorodibenzodioxin results in increased activity of CYP1A1 protein] (PMID 12176094)
- o,p'-DDT inhibits the reaction [Tetrachlorodibenzodioxin results in increased expression of CYP1A1 mRNA] (PMID 12176094)
- Oxygen deficiency inhibits the reaction [Tetrachlorodibenzodioxin results in increased expression of CYP1A1 protein] (PMID 10570039)
- Paclitaxel inhibits the reaction [Tetrachlorodibenzodioxin results in increased expression of CYP1A1 mRNA] (PMID 11602686)
- PDC promotes the reaction [Tetrachlorodibenzodioxin results in increased activity of CYP1A1 protein] (PMID 23997114)
- pentabrominated diphenyl ether 100 inhibits the reaction [Tetrachlorodibenzodioxin results in increased activity of CYP1A1 protein] (PMID 16601081)
- PER1 affects the reaction [Tetrachlorodibenzodioxin results in increased expression of CYP1A1 mRNA] (PMID 20371273)
- PER1 protein affects the reaction [Tetrachlorodibenzodioxin results in increased expression of CYP1A1 mRNA] (PMID 19038280)
- PER2 affects the reaction [Tetrachlorodibenzodioxin results in increased expression of CYP1A1 mRNA] (PMID 20371273)
- PER2 protein affects the reaction [Tetrachlorodibenzodioxin results in increased expression of CYP1A1 mRNA] (PMID 19038280)
- Phenanthrolines inhibits the reaction [Tetrachlorodibenzodioxin results in increased activity of CYP1A1 protein] (PMID 12093619)
- Phenanthrolines inhibits the reaction [Tetrachlorodibenzodioxin results in increased expression of CYP1A1 mRNA] (PMID 12111005)
- Phorbol Esters inhibits the reaction [Tetrachlorodibenzodioxin results in increased expression of CYP1A1 mRNA] (PMID 1312672)
- picolinic acid inhibits the reaction [Tetrachlorodibenzodioxin results in increased expression of CYP1A1 mRNA] (PMID 10799651, 10823667)
- PLA2G4A protein affects the reaction [Tetrachlorodibenzodioxin results in increased expression of CYP1A1 mRNA] (PMID 29043426)
- Plant Extracts inhibits the reaction [Tetrachlorodibenzodioxin results in increased expression of CYP1A1] (PMID 22037238)
- Puromycin promotes the reaction [Tetrachlorodibenzodioxin results in increased expression of CYP1A1 mRNA] (PMID 2985607)
- pyrazolanthrone inhibits the reaction [Tetrachlorodibenzodioxin results in increased expression of CYP1A1 mRNA] (PMID 18078826)
- pyrazolanthrone inhibits the reaction [Tetrachlorodibenzodioxin results in increased expression of CYP1A1 protein] (PMID 18078826)
- pyrazolanthrone promotes the reaction [Copper inhibits the reaction [Tetrachlorodibenzodioxin results in increased expression of CYP1A1 protein]] (PMID 18078826)
- pyrazolanthrone promotes the reaction [Lead inhibits the reaction [Tetrachlorodibenzodioxin results in increased expression of CYP1A1 protein]] (PMID 18078826)
- pyrazolanthrone promotes the reaction [Mercury inhibits the reaction [Tetrachlorodibenzodioxin results in increased expression of CYP1A1 protein]] (PMID 18078826)
- pyrrolidine dithiocarbamic acid inhibits the reaction [Lead inhibits the reaction [Tetrachlorodibenzodioxin results in increased expression of CYP1A1 protein]] (PMID 18078826)
- pyrrolidine dithiocarbamic acid inhibits the reaction [Mercury inhibits the reaction [Tetrachlorodibenzodioxin results in increased expression of CYP1A1 protein]] (PMID 18078826)
- pyrrolidine dithiocarbamic acid promotes the reaction [Tetrachlorodibenzodioxin results in increased expression of CYP1A1 mRNA] (PMID 18078826)
- pyrrolidine dithiocarbamic acid promotes the reaction [Tetrachlorodibenzodioxin results in increased expression of CYP1A1 protein] (PMID 18078826)
- RAB40C promotes the reaction [Tetrachlorodibenzodioxin results in increased activity of CYP1A1 protein] (PMID 23997114)
- RAD50 promotes the reaction [Tetrachlorodibenzodioxin results in increased activity of CYP1A1 protein] (PMID 23997114)
- RBM5 promotes the reaction [Tetrachlorodibenzodioxin results in increased activity of CYP1A1 protein] (PMID 23997114)
- RELA mutant form inhibits the reaction [Tetrachlorodibenzodioxin results in increased expression of CYP1A1 mRNA] (PMID 24302727)
- RELA mutant form inhibits the reaction [Tetrachlorodibenzodioxin results in increased expression of CYP1A1 protein] (PMID 24302727)
- Resveratrol inhibits the reaction [Tetrachlorodibenzodioxin results in increased expression of CYP1A1 mRNA] (PMID 20715097)
- RXYLT1 promotes the reaction [Tetrachlorodibenzodioxin results in increased activity of CYP1A1 protein] (PMID 23997114)
- SB 203580 inhibits the reaction [Tetrachlorodibenzodioxin results in increased expression of CYP1A1] (PMID 21732638)
- SB 203580 inhibits the reaction [Tetrachlorodibenzodioxin results in increased expression of CYP1A1 mRNA] (PMID 18078826)
- SB 203580 inhibits the reaction [Tetrachlorodibenzodioxin results in increased expression of CYP1A1 protein] (PMID 18078826)
- SB 216763 inhibits the reaction [Tetrachlorodibenzodioxin results in increased expression of CYP1A1 mRNA] (PMID 19448134)
- SIN3A promotes the reaction [Tetrachlorodibenzodioxin results in increased activity of CYP1A1 protein] (PMID 23997114)
- Sodium Acetate promotes the reaction [Tetrachlorodibenzodioxin results in increased expression of CYP1A1 mRNA] (PMID 31621310)
- sodium arsenite inhibits the reaction [Tetrachlorodibenzodioxin results in increased activity of CYP1A1 mRNA] (PMID 17606337)
- sodium arsenite inhibits the reaction [Tetrachlorodibenzodioxin results in increased expression of CYP1A1 mRNA] (PMID 22535251, 36893905)
- sodium arsenite inhibits the reaction [Tetrachlorodibenzodioxin results in increased expression of CYP1A1 protein] (PMID 15630080, 22535251)
- sodium arsenite promotes the reaction [Tetrachlorodibenzodioxin results in increased expression of CYP1A1 mRNA] (PMID 16274885, 16517059, 22535251)
- sodium arsenite promotes the reaction [Tetrachlorodibenzodioxin results in increased expression of CYP1A1 protein] (PMID 22535251)
- sodium propionate promotes the reaction [Tetrachlorodibenzodioxin results in increased expression of CYP1A1 mRNA] (PMID 31621310)
- Staurosporine inhibits the reaction [Tetrachlorodibenzodioxin results in increased expression of CYP1A1 mRNA] (PMID 1312672)
- TCF20 promotes the reaction [Tetrachlorodibenzodioxin results in increased activity of CYP1A1 protein] (PMID 23997114)
- Tea inhibits the reaction [Tetrachlorodibenzodioxin results in increased activity of CYP1A1 protein] (PMID 17077530)
- Tea inhibits the reaction [Tetrachlorodibenzodioxin results in increased expression of CYP1A1 protein] (PMID 17077530)
- Tetrachlorodibenzodioxin affects the reaction [HDAC1 protein binds to CYP1A1 promoter] (PMID 17652329)
- [Tetrachlorodibenzodioxin co-treated with bisphenol A co-treated with 2,4,5,2',4',5'-hexachlorobiphenyl co-treated with Diethylhexyl Phthalate] results in increased expression of CYP1A1 mRNA (PMID 23756648)
- [Tetrachlorodibenzodioxin co-treated with Lipopolysaccharides] results in increased expression of CYP1A1 mRNA (PMID 21131560)
- [Tetrachlorodibenzodioxin promotes the reaction [CYP1A1 protein results in increased metabolism of 9,10-Dimethyl-1,2-benzanthracene]] which results in increased chemical synthesis of 9,10-Dimethyl-1,2-benzanthracene analog (PMID 9168260)
- Tetrachlorodibenzodioxin promotes the reaction [RPS6KA4 protein binds to CYP1A1 enhancer] (PMID 24519526)
- Tetrachlorodibenzodioxin promotes the reaction [RPS6KA5 protein binds to CYP1A1 enhancer] (PMID 24519526)
- [Tetrachlorodibenzodioxin results in increased activity of CYP1A1 protein] which results in increased chemical synthesis of 2-hydroxyamino-1-methyl-6-phenylimidazo(4,5-b)pyridine (PMID 17052995)
- Tetrachlorodibenzodioxin results in increased expression of and results in increased activity of CYP1A1 protein (PMID 10378784, 11158718, 20221682)
- Tetradecanoylphorbol Acetate inhibits the reaction [Tetrachlorodibenzodioxin results in increased expression of CYP1A1 mRNA] (PMID 1313028, 18078826)
- Tetradecanoylphorbol Acetate promotes the reaction [Copper inhibits the reaction [Tetrachlorodibenzodioxin results in increased expression of CYP1A1 protein]] (PMID 18078826)
- Tetradecanoylphorbol Acetate promotes the reaction [Lead inhibits the reaction [Tetrachlorodibenzodioxin results in increased expression of CYP1A1 protein]] (PMID 18078826)
- Tetradecanoylphorbol Acetate promotes the reaction [Mercury inhibits the reaction [Tetrachlorodibenzodioxin results in increased expression of CYP1A1 protein]] (PMID 18078826)
- TIPARP gene mutant form promotes the reaction [Tetrachlorodibenzodioxin results in increased expression of CYP1A1 mRNA] (PMID 25975270, 29873790, 34129049)
- TIPARP gene mutant form promotes the reaction [Tetrachlorodibenzodioxin results in increased expression of CYP1A1 protein] (PMID 25975270)
- [TIPARP gene mutant form results in increased susceptibility to Tetrachlorodibenzodioxin] which results in increased expression of CYP1A1 mRNA (PMID 25975270)
- trichostatin A promotes the reaction [Tetrachlorodibenzodioxin results in increased expression of CYP1A1 mRNA] (PMID 20116417)
- trimethylarsine oxide promotes the reaction [Tetrachlorodibenzodioxin results in increased expression of and results in increased activity of CYP1A1 protein] (PMID 26042454)
- trimethylarsine oxide promotes the reaction [Tetrachlorodibenzodioxin results in increased expression of CYP1A1 mRNA] (PMID 26042454, 26144063)
- trimethylarsine oxide promotes the reaction [Tetrachlorodibenzodioxin results in increased expression of CYP1A1 protein] (PMID 26144063)
- U 0126 inhibits the reaction [Copper inhibits the reaction [Tetrachlorodibenzodioxin results in increased expression of CYP1A1 protein]] (PMID 18078826)
- U 0126 inhibits the reaction [Lead inhibits the reaction [Tetrachlorodibenzodioxin results in increased expression of CYP1A1 protein]] (PMID 18078826)
- U 0126 inhibits the reaction [Mercury inhibits the reaction [Tetrachlorodibenzodioxin results in increased expression of CYP1A1 protein]] (PMID 18078826)
- U 0126 inhibits the reaction [Tetrachlorodibenzodioxin results in increased expression of CYP1A1 mRNA] (PMID 18078826)
- U 0126 inhibits the reaction [Tetrachlorodibenzodioxin results in increased expression of CYP1A1 protein] (PMID 12213569)
- U 0126 promotes the reaction [Tetrachlorodibenzodioxin results in increased expression of CYP1A1 protein] (PMID 18078826)
- UBE2I promotes the reaction [Tetrachlorodibenzodioxin results in increased activity of CYP1A1 protein] (PMID 23997114)
- Vanadium inhibits the reaction [Tetrachlorodibenzodioxin results in increased expression of and results in increased activity of CYP1A1 protein] (PMID 20221682, 23423713)
- Vanadium inhibits the reaction [Tetrachlorodibenzodioxin results in increased expression of CYP1A1 mRNA] (PMID 20221682, 23423713)
- Vanadium promotes the reaction [Tetrachlorodibenzodioxin results in increased expression of and results in increased activity of CYP1A1 protein] (PMID 23423713)
- Vanadium promotes the reaction [Tetrachlorodibenzodioxin results in increased expression of CYP1A1 mRNA] (PMID 23423713)
- Vinblastine inhibits the reaction [Tetrachlorodibenzodioxin results in increased expression of CYP1A1 mRNA] (PMID 11602686)
- Vitamin A inhibits the reaction [Tetrachlorodibenzodioxin results in increased activity of CYP1A1 protein] (PMID 15728703)
- Vitamin A inhibits the reaction [Tetrachlorodibenzodioxin results in increased expression of CYP1A1 mRNA] (PMID 15728703)
- ammonium metavanadate inhibits the reaction [Tetrachlorodibenzodioxin results in increased expression of CYP1A2 mRNA] (PMID 22611038)
- Arsenic Trioxide inhibits the reaction [Tetrachlorodibenzodioxin results in increased expression of CYP1A2 mRNA] (PMID 35872050)
- Arsenic Trioxide inhibits the reaction [Tetrachlorodibenzodioxin results in increased expression of CYP1A2 protein] (PMID 35872050)
- Arsenic Trioxide promotes the reaction [Tetrachlorodibenzodioxin results in increased expression of and results in increased activity of CYP1A2 protein] (PMID 37423394)
- Arsenic Trioxide promotes the reaction [Tetrachlorodibenzodioxin results in increased expression of CYP1A2 mRNA] (PMID 37423394)
- arsenite inhibits the reaction [Tetrachlorodibenzodioxin results in increased expression of CYP1A2 mRNA] (PMID 23369756)
- CYP1A2 affects the susceptibility to Tetrachlorodibenzodioxin (PMID 21095216)
- CYP1A2 protein affects the abundance of and affects the susceptibility to Tetrachlorodibenzodioxin (PMID 15003330)
- CYP1A2 protein affects the abundance of Tetrachlorodibenzodioxin (PMID 10448125, 19695277, 9240455)
- CYP1A2 protein affects the reaction [Tetrachlorodibenzodioxin inhibits the reaction [Glucose results in increased secretion of INS1 protein]] (PMID 31776611)
- CYP1A2 protein affects the susceptibility to Tetrachlorodibenzodioxin (PMID 16636061)
- dimethylmonothioarsinic acid promotes the reaction [Tetrachlorodibenzodioxin results in increased expression of and results in increased activity of CYP1A2 protein] (PMID 38403205)
- Iron-Dextran Complex inhibits the reaction [Tetrachlorodibenzodioxin results in increased activity of CYP1A2 protein] (PMID 9443932)
- Mercury affects the reaction [Tetrachlorodibenzodioxin results in increased expression of CYP1A2 mRNA] (PMID 23231920)
- [Mercury co-treated with methylmercuric chloride] inhibits the reaction [Tetrachlorodibenzodioxin results in increased expression of CYP1A2 mRNA] (PMID 36245390)
- Mercury inhibits the reaction [Tetrachlorodibenzodioxin results in increased activity of CYP1A2 protein] (PMID 22579925)
